Equation: (2E)-geranyl diphosphate = beta-thujene + diphosphate
Left side:
- (2E)-geranyl diphosphate [geranyl diphosphate(3−)]: CHEBI:58057; formula C10H17O7P2, charge -3; SMILES CC(C)=CCC/C(C)=C/COP(=O)([O-])OP(=O)([O-])[O-]
Right side:
- beta-thujene [β-thujene]: CHEBI:138047; formula C10H16, charge 0; SMILES CC1C=CC2(C(C)C)CC12
- diphosphate [diphosphate(3−)]: CHEBI:33019; formula HO7P2, charge -3; SMILES O=P([O-])([O-])OP(=O)([O-])O
Reaction SMILES (left to right): CC(C)=CCC/C(C)=C/COP(=O)([O-])OP(=O)([O-])[O-]>>CC1C=CC2(C(C)C)CC12.O=P([O-])([O-])OP(=O)([O-])O
Status: approved, chemically balanced.

Enzymes curated in Swiss-Prot (1 proteins, 1 organisms):
- Cananga odorata (Ylang-ylang tree) (Uvaria odorata): TPS1 (A0A7G5KLV0; physiological direction left-to-right; experimental; PMID:25956881)

Literature: PMID:25956881

Enzyme classification: EC 4.2.3.177, beta-thujene synthase
Cross-references: MetaCyc RXN-18863; KEGG R11842
Rhea entry RHEA:54072.
